pDNA-tachyplesin treatment stimulates the immune system and increases the probability of apoptosis in MC4-L2 tumor cells
pDNA-tachyplesin treatment stimulates the immune system and increases the probability of apoptosis in MC4-L2 tumor cells. Fatemeh Mahmoudi-Filabadi, et al. Amino Acids. 2024 May 1;56(1). PMC11062983, F7

The use of pDNA-tachyplesin to treat malignancies involves the activation of the mTOR and NFκB signaling pathways

Automatic matches of the figure's words to Homo sapiens gene names (unchecked): STAT3, IL6, IL6R, BAX
